Reaction class: S1a-S2a:*-C1a:C1a-C1a
KEGG reaction class RC02653 (atom-type changes at the reaction centre, the different atoms and the matched atoms)

Substrate-product pairs
- Methanethiol / Dimethyl sulfide

Reactions
- Dimethyl sulfide + Oxygen + NADH + H+ <=> Methanethiol + Formaldehyde + NAD+ + H2O (R09786)
- S-Adenosyl-L-methionine + Methanethiol <=> S-Adenosyl-L-homocysteine + Dimethyl sulfide (R11546)

Pathways
- Sulfur metabolism (rn00920)
- Metabolic pathways (rn01100)
- Microbial metabolism in diverse environments (rn01120)

Orthologs
- dimethyl-sulfide monooxygenase [EC:1.14.13.131] (K16967)
- methanethiol S-methyltransferase [EC:2.1.1.334] (K21310)
